RHEA:68120: a 1,2-diacylglycerol + a fatty acyl-CoA = a triacylglycerol + CoA

Left side:
- a 1,2-diacylglycerol [1,2-diglyceride]: CHEBI:49172; formula C5H6O5R2, charge 0; SMILES [1*]C(=O)OCC(CO)OC([2*])=O
- a fatty acyl-CoA [fatty acyl-CoA(4−)]: CHEBI:77636; formula C22H31N7O17P3SR, charge -4; SMILES *C(=O)SCCNC(=O)CCNC(=O)[C@H](O)C(C)(C)COP(=O)([O-])OP(=O)([O-])OC[C@H]1O[C@@H](n2cnc3c(N)ncnc32)[C@H](O)[C@@H]1OP(=O)([O-])[O-]
Right side:
- a triacylglycerol [triglyceride]: CHEBI:17855; formula C6H5O6R3, charge 0; SMILES [1*]C(=O)OCC(COC([3*])=O)OC([2*])=O
- CoA [coenzyme A(4−)]: CHEBI:57287; formula C21H32N7O16P3S, charge -4; SMILES CC(C)(COP(=O)([O-])OP(=O)([O-])OC[C@H]1O[C@@H](n2cnc3c(N)ncnc32)[C@H](O)[C@@H]1OP(=O)([O-])[O-])[C@@H](O)C(=O)NCCC(=O)NCCS
Reaction SMILES (left to right): [1*]C(=O)OCC(CO)OC([2*])=O.*C(=O)SCCNC(=O)CCNC(=O)[C@H](O)C(C)(C)COP(=O)([O-])OP(=O)([O-])OC[C@H]1O[C@@H](N2C=NC3=C2N=CN=C3N)[C@H](O)[C@@H]1OP(=O)([O-])[O-]>>[1*]C(=O)OCC(COC([3*])=O)OC([2*])=O.CC(C)(COP(=O)([O-])OP(=O)([O-])OC[C@H]1O[C@@H](N2C=NC3=C2N=CN=C3N)[C@H](O)[C@@H]1OP(=O)([O-])[O-])[C@@H](O)C(=O)NCCC(=O)NCCS
Status: approved, chemically balanced.
General form of 6 reaction(s):
- 1,2-dihexanoylglycerol + tetradecanoyl-CoA = 1,2-dihexanoyl-3-tetradecanoylglycerol + CoA (RHEA:68196)
- 1,2-dihexanoylglycerol + hexadecanoyl-CoA = 1,2-dihexanoyl-3-hexadecanoylglycerol + CoA (RHEA:68200)
- 1,2-dihexanoylglycerol + octadecanoyl-CoA = 1,2-dihexanoyl-3-octadecanoylglycerol + CoA (RHEA:68204)
- (7Z,10Z,13Z)-hexadecatrienoyl-CoA + 1,2-dihexanoylglycerol = 1,2-dihexanoyl-3-(7Z,10Z,13Z-hexadecatrienoyl)-glycerol + CoA (RHEA:68208)
- 1,2-dihexanoylglycerol + (9Z)-octadecenoyl-CoA = 1,2-dihexanoyl-3-(9Z-octadecenoyl)-glycerol + CoA (RHEA:68212)
- 1,2-dihexanoylglycerol + (9Z,12Z,15Z)-octadecatrienoyl-CoA = 1,2-dihexanoyl-3-(9Z,12Z,15Z-octadecatrienoyl)-glycerol + CoA (RHEA:68216)

Enzymes curated in Swiss-Prot (2 proteins, 1 organisms):
- Arabidopsis thaliana (Mouse-ear cress): PES2, Phytyl ester synthase 2, chloroplastic (Q9LW26; physiological direction left-to-right; experimental; PMID:22623494); PES1, Phytyl ester synthase 1, chloroplastic (Q9ZVN2; physiological direction left-to-right; experimental; PMID:22623494)

Literature: PMID:22623494
